Ortholog: sortilin
KEGG ortholog K12388
Symbol: SORT1

## Pathways
Lysosome (map04142)
Neurotrophin signaling pathway (map04722)
Cholesterol metabolism (map04979)

## Genes in model organisms
Homo sapiens (human): SORT1
Mus musculus (house mouse): Sort1
Rattus norvegicus (rat): Sort1
Danio rerio (zebrafish): sort1a, si:dkey-159a18.1, sort1b

## Cross-references
GO: 0010465 0030379
TC: 9.A.63.1.3

## References
Chen ZY et al. Sortilin controls intracellular sorting of brain-derived neurotrophic factor to the regulated secretory pathway. J Neurosci 25:6156-66 (2005) doi:10.1523/JNEUROSCI.1017-05.2005
